Peripheral Myelin Protein-22 and Its Prominence in Charcot-Marie-Tooth Disease
Peripheral Myelin Protein-22 and Its Prominence in
Charcot-Marie-Tooth Disease. Charles R. Sanders, et al. Chem Rev. 2026 May 20;126(12). PMC13307082, F18

Known, likely, and possible trafficking pathways for PMP22 in myelinating Schwann cells

Candidate Homo sapiens genes, from OCR of the figure and alias matching: PMP22, PXMP2, SEC61A1, SYVN1, EIF4G2, PSMD2, VCP, CFDP1, GEMIN4, PSMA1, PSMA2, PSMA3, PSMA4, PSMA5, PSMA6, PSMA7, PSMA8, PSMB1, PSMB10, PSMB2, PSMB3, PSMB4, PSMB5, PSMB6, PSMB7, PSMB8, PSMB9, PSMC1, PSMC2, PSMC3, PSMC4, PSMC5, PSMC6, PSMD1, PSMD10, PSMD11, PSMD12, PSMD13, PSMD14, PSMD3, PSMD4, PSMD5, PSMD6, PSMD7, PSMD8, PSMD9, PSME1, PSME2, PSME3, PSMF1, SEM1, USP5
